alanopine dehydrogenase
Rhea reaction RHEA:17589

Enzyme classification: EC 1.5.1.17, alanopine dehydrogenase
Equation: 2,2'-iminodipropanoate + NAD(+) + H2O = L-alanine + pyruvate + NADH + H(+)
Participants:
- 2,2'-iminodipropanoate [2,2'-iminodipropanoate(1−)]: CHEBI:58934; formula C6H10NO4, charge -1; SMILES CC([NH2+]C(C)C(=O)[O-])C(=O)[O-]
- NAD(+) [NAD(1−)]: CHEBI:57540; formula C21H26N7O14P2, charge -1; SMILES NC(=O)c1ccc[n+]([C@@H]2O[C@H](COP(=O)([O-])OP(=O)([O-])OC[C@H]3O[C@@H](n4cnc5c(N)ncnc54)[C@H](O)[C@@H]3O)[C@@H](O)[C@H]2O)c1
- H2O [water]: CHEBI:15377; formula H2O, charge 0; SMILES O
- L-alanine [L-alanine zwitterion]: CHEBI:57972; formula C3H7NO2, charge 0; SMILES C[C@H]([NH3+])C(=O)[O-]
- pyruvate: CHEBI:15361; formula C3H3O3, charge -1; SMILES CC(=O)C(=O)[O-]
- NADH [NADH(2−)]: CHEBI:57945; formula C21H27N7O14P2, charge -2; SMILES NC(=O)C1=CN([C@@H]2O[C@H](COP(=O)([O-])OP(=O)([O-])OC[C@H]3O[C@@H](n4cnc5c(N)ncnc54)[C@H](O)[C@@H]3O)[C@@H](O)[C@H]2O)C=CC1
- H(+) [hydron]: CHEBI:15378; formula H, charge 1; SMILES [H+]
Reaction SMILES (left to right): CC([NH2+]C(C)C(=O)[O-])C(=O)[O-].NC(=O)C1=CC=C[N+]([C@@H]2O[C@H](COP(=O)([O-])OP(=O)([O-])OC[C@H]3O[C@@H](N4C=NC5=C4N=CN=C5N)[C@H](O)[C@@H]3O)[C@@H](O)[C@H]2O)=C1.[H]O[H]>>C[C@H]([NH3+])C(=O)[O-].CC(=O)C(=O)[O-].NC(=O)C1=CN([C@@H]2O[C@H](COP(=O)([O-])OP(=O)([O-])OC[C@H]3O[C@@H](N4C=NC5=C4N=CN=C5N)[C@H](O)[C@@H]3O)[C@@H](O)[C@H]2O)C=CC1.[H+]
Status: approved, chemically balanced.
Gene Ontology function: GO:0047636 alanopine dehydrogenase activity
Cross-references: MetaCyc ALANOPINE-DEHYDROGENASE-RXN; KEGG R00398
Comment: Published in: "Strombine [N-(carboxymethyl)-D-alanine] dehydrogenase and alanopine [meso-N-(1-carboxyethyl)-alanine dehydrogenase from the mussel Mytilus edulis L." Dando, P.R. Biochem. Soc. Trans. 9 (1981) 297–298.

Literature: PMID:7238503, PMID:6156653
